MNXR194592: reaction in the MetaNetX namespace

Reaction: a 1,2-diacyl-sn-glycerol + an inositol-1-phospho-D-mannosyl-alpha-1->6-inositol-1-phospho-N-(2-hydroxyacyl)-4R-hydroxysphingoid base = an alpha-D-mannosylinositol-1-phospho-N-(2-hydroxyacyl)-4R-hydroxysphingoid base + a 1,2-diacyl-sn-glycero-3-phospho-(1D-myo-inositol)
Mass and charge balanced.
Compounds:
- a 1,2-diacyl-sn-glycerol (MNXM1108364; chebi:17815), C5H6O5*2, charge 0, SMILES [*]C(=O)OC[C@H](CO)OC([*])=O
- an inositol-1-phospho-D-mannosyl-alpha-1->6-inositol-1-phospho-N-(2-hydroxyacyl)-4R-hydroxysphingoid base (MNXM1133497; chebi:167049), C24H41NO26P2*2, charge -2, SMILES [*]C(O)C(=O)N[C@@H](COP(=O)([O-])O[C@@H]1[C@H](O)[C@H](O)[C@@H](O)[C@H](O)[C@H]1O[C@H]1O[C@H](COP(=O)([O-])O[C@@H]2[C@H](O)[C@H](O)[C@@H](O)[C@H](O)[C@H]2O)[C@@H](O)[C@H](O)[C@@H]1O)[C@H](O)[C@@H]([*])O
- an alpha-D-mannosylinositol-1-phospho-N-(2-hydroxyacyl)-4R-hydroxysphingoid base (MNXM1133495; chebi:167046), C18H31NO18P*2, charge -1, SMILES [*]C(O)C(=O)N[C@@H](COP(=O)([O-])O[C@@H]1[C@H](O)[C@H](O)[C@@H](O)[C@H](O)[C@H]1O[C@H]1O[C@H](CO)[C@@H](O)[C@H](O)[C@@H]1O)[C@H](O)[C@@H]([*])O
- a 1,2-diacyl-sn-glycero-3-phospho-(1D-myo-inositol) (MNXM1364165; chebi:57880), C11H16O13P*2, charge -1, SMILES [*]C(=O)OC[C@H](COP(=O)([O-])O[C@@H]1[C@H](O)[C@H](O)[C@@H](O)[C@H](O)[C@H]1O)OC([*])=O

The same reaction in each source database:
- Rhea 66288: an alpha-D-mannosylinositol-1-phospho-N-(2-hydroxyacyl)-4R-hydroxysphingoid base + a 1,2-diacyl-sn-glycero-3-phospho-(1D-myo-inositol) = an inositol-1-phospho-D-mannosyl-alpha-1->6-inositol-1-phospho-N-(2-hydroxyacyl)-4R-hydroxysphingoid base + a 1,2-diacyl-sn-glycerol
